YDR261W-B (SGD:S000007397)
Organism: Saccharomyces cerevisiae S288C
Type: Gene Ontology causal activity model

Annotated activities:
- YDR261W-B has DNA-directed DNA polymerase activity [PMID 9582191]
- YDR261W-B has RNA binding [PMID 9582191]
- YDR261W-B has RNA nuclease activity [PMID 9582191]
- YDR261W-B has RNA-directed DNA polymerase activity [PMID 9582191]
- YDR261W-B acts in retrotransposition [PMID 9582191]
- YDR261W-B has peptidase activity [PMID 9582191]
- YDR261W-B has zinc ion binding [PMID 30358795]
Other statements:
- YDR261W-B (located in nucleus) [PMID 9448009]
- YDR261W-B (located in retrotransposon nucleocapsid) [PMID 9582191]